Reaction: H2O + NADP+ + 4-Hydroxy-3-methylbenzaldehyde <-> H+ + NADPH + 4-Hydroxy-3-methylbenzoic acid (SABIO-RK)
MetaNetX Reaction: MNXR172848

Pseudomonas putida: 4-hydroxybenzaldehyde dehydrogenase (NADP+) (EC 1.2.1.96), pchA (Q59702). Source: The catabolism of 2,4-xylenol and p-cresol share the enzymes for the oxidation of para-methyl group in Pseudomonas putida NCIMB 9866 (PMID 23736872).
  - H2O + NADP+ + 4-Hydroxy-3-methylbenzaldehyde => 4-Hydroxy-3-methylbenzoic acid + NADPH + H+; rate law Michaelis-Menten; recombinant; pH 8, 30 °C; concentration(NADP+) 0.0001 M, Km(4-Hydroxy-3-methylbenzaldehyde) 6.36e-06 ± 1.44e-06 M, kcat 0.07117 ± 0.0045 s^-1, concentration(unknown compound) 0.0013 mg/ml, concentration(4-Hydroxy-3-methylbenzaldehyde) 2e-06 to 8e-05 M, kcat/Km(4-Hydroxy-3-methylbenzaldehyde) 1.119e+04 ± 1942 M^-1 s^-1